# compound 1 [Cruz-López et al., 2019]
Type: synthetic organic

Targets:
1. AXL receptor tyrosine kinase [AXL] (inhibitor, inhibition; pIC50 4.9; human; PMID 31867559)
2. fms related receptor tyrosine kinase 3 [FLT3] (inhibitor, inhibition; pIC50 4.3; human; PMID 31867559)